Kinetic measurements of one enzymatic reaction
Homo sapiens: Serine endopeptidases (EC 3.4.21), MASP1 (P48740). Source: Substrate specificities of recombinant mannan-binding lectin-associated serine proteases-1 and -2 (PMID 11527969).
  - forward direction; tissue plasma; rate law Michaelis-Menten; recombinant; pH 7.5, 30 °C; Km(N-Carboxybenzyloxyglycine-L-arginine thiobenzyl ester) 0.00031 ± 3e-05 M, kcat 1.23 ± 0.1 s^-1, concentration(N-Carboxybenzyloxyglycine-L-arginine thiobenzyl ester) 7.5e-05 to 0.0002 M, kcat/Km(N-Carboxybenzyloxyglycine-L-arginine thiobenzyl ester) 4000 M^-1 s^-1
Homo sapiens: mannan-binding lectin-associated serine protease-2 (EC 3.4.21.104), MASP2 (O00187). Source: Substrate specificities of recombinant mannan-binding lectin-associated serine proteases-1 and -2 (PMID 11527969).
  - forward direction; tissue plasma; rate law Michaelis-Menten; recombinant; pH 7.5, 30 °C; concentration(N-Carboxybenzyloxyglycine-L-arginine thiobenzyl ester) 7.5e-05 to 0.0002 M, kcat 12.7 ± 1.2 s^-1, kcat/Km(N-Carboxybenzyloxyglycine-L-arginine thiobenzyl ester) 3.18e+05 M^-1 s^-1, Km(N-Carboxybenzyloxyglycine-L-arginine thiobenzyl ester) 4e-05 ± 5e-06 M
Homo sapiens: complement subcomponent C_overbar_1r_ (EC 3.4.21.41), C1R (P00736). Source: Substrate specificities of recombinant mannan-binding lectin-associated serine proteases-1 and -2 (PMID 11527969).
  - forward direction; tissue plasma; rate law Michaelis-Menten; recombinant; pH 7.5, 30 °C; Km(N-Carboxybenzyloxyglycine-L-arginine thiobenzyl ester) 0.00019 ± 2e-05 M, kcat 8.9 ± 0.8 s^-1, concentration(N-Carboxybenzyloxyglycine-L-arginine thiobenzyl ester) 7.5e-05 to 0.0002 M, kcat/Km(N-Carboxybenzyloxyglycine-L-arginine thiobenzyl ester) 4.7e+04 M^-1 s^-1
Homo sapiens: complement subcomponent C_overbar_1s_ (EC 3.4.21.42), C1S (P09871). Source: Substrate specificities of recombinant mannan-binding lectin-associated serine proteases-1 and -2 (PMID 11527969).
  - forward direction; tissue plasma; rate law Michaelis-Menten; pH 7.5, 30 °C; Km(N-Carboxybenzyloxyglycine-L-arginine thiobenzyl ester) 0.00019 ± 2e-05 M, kcat 24.3 ± 2.3 s^-1, concentration(N-Carboxybenzyloxyglycine-L-arginine thiobenzyl ester) 7.5e-05 to 0.0002 M, kcat/Km(N-Carboxybenzyloxyglycine-L-arginine thiobenzyl ester) 1.28e+05 M^-1 s^-1

Reaction: H2O + N-Carboxybenzyloxyglycine-L-arginine thiobenzyl ester <-> Benzylthiol + N-Carboxybenzyloxyglycine-L-arginine (SABIO-RK)